PI3K/AKT/mTOR pathway
Melanocytic nevi and melanoma: unraveling a complex relationship. WE Damsky, et al. Oncogene. ;36(42):5771-5792. PMC5930388, F5

Overview of the PI3K/AKT/mTOR pathway. When activated via mutation, this pathway provides a constitutive cellular growth signal. PTEN is a central tumor suppressor upstream of PDK1/AKT. LKB1 can inhibit mTORC1 via AMPK and TSC signaling. mTORC2 activates AKT by phosphorylating the S473 residue, whereas PDK1 activates AKT by phosphorylating T308. Activation of both mTORC1 and mTORC2 are required for progression of nevi to melanoma. Canonical outputs of mTORC1 include S6K and 4E–BP1. Tumor suppressors: red, oncogenic effect: blue. RTK, receptor tyrosine kinase.

Candidate Homo sapiens genes, from OCR of the figure and alias matching: PTEN, PDK1, TSC2, TSC1
Candidate Mus musculus genes, from OCR of the figure and alias matching: Pten, Pdk1, Tsc2, Tsc1
